EC 1.11.1.7: peroxidase (BRENDA) (part 2 of 10)
Reaction: 2 phenolic donor +
kcat in Armoracia rusticana: 172 s-1 for 3,3',5,5'-tetramethylbenzidine (20°C, pH 7.4) [Karasyova 2003]; 435 s-1 for 3,3',5,5'-tetramethylbenzidine (20°C, pH 6.8) [Karasyova 2003]; 528 s-1 for o-phenylenediamine (20°, pH 6.2) [Karasyova 2003]; 790 s-1 for 3,3',5,5'-tetramethylbenzidine (20°C, pH 6.4) [Karasyova 2003]; 90 s-1 for 3,5-dimethoxyphenol (pH 7.0) [Gilabert 2004]; 100 s-1 for 2,3-dimethoxyphenol (pH 7.0) [Gilabert 2004]; 270 s-1 for o-toluidine (pH 7.0) [Gilabert 2004]; 300 s-1 for 3-(4-hydroxyphenyl)propanoic acid (pH 7.0) [Gilabert 2004]; 430 s-1 for m-hydroxyanisol (pH 7.0) [Gilabert 2004]; 650 s-1 for N,N,N',N'-tetramethyl-p-phenylenediamine (pH 7.0) [Gilabert 2004]; 990 s-1 for guaiacol (pH 7.0) [Gilabert 2004]; 1800 s-1 for 3,4-dimethoxyphenol (pH 7.0) [Gilabert 2004]; 1900 s-1 for 2-chloro-4-methoxyphenol (pH 7.0) [Gilabert 2004]; 736 s-1 for 2,2'-azino-bis-(3-ethylbenzthiazole-6-sulfonic acid) (25°C, pH 6.8) [Kamal 2003]; 810 s-1 for 2,2'-azino-bis-(3-ethylbenzthiazole-6-sulfonic acid) (25°C, pH 5.0) [Kamal 2003]; 871 s-1 for esculetin (at pH 7) [Munoz-Munoz 2007]; 871 s-1 for esculetin (kcat as a kinetic constant of the POD/H2O2/ESC system at pH 7) [Munoz-Munoz 2007]; 890 s-1 for esculetin (at pH 4.5) [Munoz-Munoz 2007]; 890 s-1 for esculetin (kcat as a kinetic constant of the POD/H2O2/ESC system at pH 4.5) [Munoz-Munoz 2007]; 8.7 s-1 for guaiacol (in the presence of 25% (v/v) 1-butyl-3-methylimidazolium tetrafluoroborate, in potassium phosphate buffer (20 mM, pH 7.0) at 25°C) [Hong 2008]; 9.3 s-1 for guaiacol (in the presence of 20% (v/v) 1-butyl-3-methylimidazolium tetrafluoroborate, in potassium phosphate buffer (20 mM, pH 7.0) at 25°C) [Hong 2008]; 10.6 s-1 for guaiacol (in the presence of 15% (v/v) 1-butyl-3-methylimidazolium tetrafluoroborate, in potassium phosphate buffer (20 mM, pH 7.0) at 25°C) [Hong 2008]; 10.9 s-1 for guaiacol (in the presence of 10% (v/v) 1-butyl-3-methylimidazolium tetrafluoroborate, in potassium phosphate buffer (20 mM, pH 7.0) at 25°C) [Hong 2008]; 12.2 s-1 for guaiacol (in the absence of 1-butyl-3-methylimidazolium tetrafluoroborate, in potassium phosphate buffer (20 mM, pH 7.0) at 25°C) [Hong 2008]; 12.4 s-1 for guaiacol (in the presence of 5% (v/v) 1-butyl-3-methylimidazolium tetrafluoroborate, in potassium phosphate buffer (20 mM, pH 7.0) at 25°C) [Hong 2008]; 311.7 s-1 for p-hydroxybenzoic acid (native enzyme, at 30°C) [Feng 2008]; 691.7 s-1 for phenol (native enzyme, at 30°C) [Feng 2008]; 1272 s-1 for 4-Aminophenol (native enzyme, at 30°C) [Feng 2008]
kcat in Armoracia rusticana: 240 s-1 for amplex red (native HRP) [Glettenberg 2009]; 201.8 s-1 for H2O2 (at pH 6.0) [Violante-Mota 2010]; 0.952 s-1 for guaiacol (mutant F68A, pH 5, temperature not specified in the publication) [Kim 2015]; 1.24 s-1 for guaiacol (mutant F142A, pH 5, temperature not specified in the publication) [Kim 2015]; 1.41 s-1 for guaiacol (mutant F130A, pH 5, temperature not specified in the publication) [Kim 2015]; 1.44 s-1 for guaiacol (wild-type isoform C, pH 5, temperature not specified in the publication) [Kim 2015]; 1.55 s-1 for guaiacol (mutant F143A, pH 5, temperature not specified in the publication) [Kim 2015]; 1.83 s-1 for guaiacol (mutant F179A, pH 5, temperature not specified in the publication) [Kim 2015]; 2.09 s-1 for guaiacol (mutant F130A/F142A/ F143A/F179A, pH 5, temperature not specified in the publication) [Kim 2015]; 2.3 s-1 for guaiacol (mutant F68A/F142A/ F143A/F179A, pH 5, temperature not specified in the publication) [Kim 2015]; 52.5 s-1 for 2,4,6-Trichlorophenol (pH 7.0, temperature not specified in the publication) [Zhao 2015]; 223 s-1 for 2,4,6-tribromophenol (pH 7.0, temperature not specified in the publication) [Zhao 2015]; 571 s-1 for 2,2'-azinobis(3-ethylbenzthiazoline-6-sulfonic acid) (pH 7.0, temperature not specified in the publication) [Zhao 2015]
kcat/KM in Armoracia rusticana: 0.61 mM-1 s-1 for guaiacol (mutant F142A, pH 5, temperature not specified in the publication) [Kim 2015]; 0.86 mM-1 s-1 for guaiacol (mutant F68A/F142A/ F143A/F179A, pH 5, temperature not specified in the publication) [Kim 2015]; 0.89 mM-1 s-1 for guaiacol (mutant F143A, pH 5, temperature not specified in the publication) [Kim 2015]; 0.89 mM-1 s-1 for guaiacol (mutant F68A, pH 5, temperature not specified in the publication) [Kim 2015]; 1.01 mM-1 s-1 for guaiacol (mutant F179A, pH 5, temperature not specified in the publication) [Kim 2015]; 1.07 mM-1 s-1 for guaiacol (mutant F130A/F142A/ F143A/F179A, pH 5, temperature not specified in the publication) [Kim 2015]; 1.46 mM-1 s-1 for guaiacol (mutant F130A, pH 5, temperature not specified in the publication) [Kim 2015]; 1.49 mM-1 s-1 for guaiacol (wild-type isoform C, pH 5, temperature not specified in the publication) [Kim 2015]
Specific activity in Armoracia rusticana: 1045 µmol/min/mg (pH 6.8) [Kamal 2003]; 1150 µmol/min/mg (pH 5.0) [Kamal 2003]; 297 µmol/min/mg [Munoz-Munoz 2007]; 2.65 µmol/min/mg (crude enzyme, using guaiacol as substrate, in 50 mM phosphate buffer (pH 7.5), at 30°C) [Lavery 2010]; 772.3 µmol/min/mg (after 291fold purification, using guaiacol as substrate, in 50 mM phosphate buffer (pH 7.5), at 30°C) [Lavery 2010]
Source tissue in Armoracia rusticana: root [Bhatti 2007, Lavery 2010]; leaf [Guo 2008]; tuber [Guo 2008]; commercial preparation [Deva Kumar 2014, Zhou 2017, Kim 2015, Kong 2017, Wang 2017]; commercial preparation (isoform C) [Zhao 2015]
Post-translational modification in Armoracia rusticana: glycoprotein (recombinant enzyme produced in yeast is hyperglycosylated) [Spadiut 2012]; glycoprotein [Capone 2015]
Variants in Armoracia rusticana: T171S (loss of a structural restraint in the proximal heme pocket that allows slippage of the proximal heme ligand, but only in the reduced state. This is a remarkably subtle and specific effect that appears to increase the flexibility of the reduced state of the mutant compared to that of the wild-type protein. Significant change in the Fe2+/Fe3+ redox potential of the mutant T171S) [Howes 2005]; F130A/F142A/ F143A/F179A (isoform HRP C, mutant shows marginal improvement in stability) [Kim 2015]; F142A (isoform HRP C, mutation in a residue vulnerable to modification by phenoxyl radicals, mutant still exhibits rapid radical inactivation) [Kim 2015]; F143A (isoform HRP C, mutation in a residue vulnerable to modification by phenoxyl radicals, mutant still exhibits rapid radical inactivation) [Kim 2015]; F179A (isoform HRP C, mutation in a residue vulnerable to modification by phenoxyl radicals, mutant still exhibits rapid radical inactivation) [Kim 2015]; F68A (isoform HRP C, mutation in a residue vulnerable to modification by phenoxyl radicals, mutant still exhibits rapid radical inactivation) [Kim 2015]; F68A/F142A/F143A/F179A (isoform HRP C, dramatic enhancement of radical stability by retaining 41% of its initial activity in conditions when wild-type is completely inactivated) [Kim 2015]; N13D/N57S/N255D/N268D (mutations introduced to reduce glycosylation during production in Pichia pastoris) [Capone 2015]
Subunits in Armoracia rusticana: monomer (1 * 40000, SDS-PAGE) [Lavery 2010]; x * 44000, SDS-PAGE [Zakharova 2011]; x * 60000, SDS-PAGE [Spadiut 2012]; x * 65000, SDS-PAGE, wild-type. x * 50000, SDS-PAGE, glycosylation mutant N13D/N57S/N255D/N268D [Capone 2015]
Molecular weight in Armoracia rusticana: 44000 Da (peroxidase-Tb3+ complex, SDS-PAGE) [Guo 2008]; 40000 Da (SDS-PAGE) [Lavery 2010]; 44000 Da (x * 44000, SDS-PAGE) [Zakharova 2011]; 60000 Da (x * 60000, SDS-PAGE) [Spadiut 2012]
pH optimum in Armoracia rusticana: 6 (oxidation of 5-aminosalycylic acid) [Karasyova 2003]; 4.5 [Munoz-Munoz 2007]; 4.5 (horsradish peroxidase (POD)) [Munoz-Munoz 2007]; 7 (the highest activity of the enzyme is observed in potassium dihydrogenphosphate/sodium hydroxide of pH 7.0) [Nagaraja 2009a]; 7 [Lavery 2010]
pH range in Armoracia rusticana: 3-7.5 (oxidation of 5-aminosalicylic acid, approx. 30% of maximal activity at pH 4.5 and pH 7.0, respectively) [Karasyova 2003]; 4.5-7 (assay at 4.5.and 7.0) [Munoz-Munoz 2007]; 6-8 (although peroxidase activity is comparable in the pH range of 6.0-7.5, significant decline in enzyme activity is observed when the pH is increased to above 8.0) [Lavery 2010]; 6-8 [Zakharova 2011]
Temperature optimum in Armoracia rusticana: 28 °C (optimum temperature using phenol or 2-chlorophenol as substrate) [Lavery 2010]; 30 °C (optimum temperature using guaiacol as substrate) [Lavery 2010]
Temperature range in Armoracia rusticana: 42 °C (thermal denaturation of isolated HRP occurs at temperatures above 42°C, and the enzyme activity decreases rapidly) [Lavery 2010]
pI in Armoracia rusticana: 8.8 (peroxidase-containing Tb(III) complex, isoelectric focusing) [Guo 2008]; 8.8 (isoelectric focusing) [Lavery 2010]; 9 (isoelectric focusing) [Zakharova 2011]; 6.4 (calculated from amino acid sequence) [Spadiut 2012]; 4.8 (calculated) [Krainer 2014]; 5.4 (calculated) [Krainer 2014]; 9 (calculated) [Krainer 2014]
pH stability in Armoracia rusticana: 4-9 (the enzyme shows high stability between pH 4.0 and 9.0. At lower and higher pH values a significant reduction of the enzymatic activity is observed) [Spadiut 2012]
Thermal stability in Armoracia rusticana: 65 °C (the enzyme has a half-life of 11.55 min at 65°C) [Bhatti 2007]; 65-76.5 °C (the melting temperature is at 70°C for the native enzyme and at 75.4°C for the cofactor-modified enzyme rHRP1 and at 76.5°C for the cofactor-modified enzyme rHRP2. the reconstituted HRPs with modified hemin show higher thermostability in aqueous buffer. After the exposure for 1.5 h at 65°C, native HRP retains only about 15% activity, the reconstituted HRPs, however, retained about 60% activity) [Feng 2008]; 60 °C (half-life of wild-type 31.5 min, half-life of mutant N13D/N57S/N255D/N268D 173 min) [Capone 2015]; 60 °C (stable for 60 min) [Krainer 2014]; 60 °C (half-life 64 min) [Krainer 2014]
Stability in Armoracia rusticana: cofactor modification(heminD1 in rHRP1 and heminD2 in rHRP2 instead of heme) increases the substrate affinity and catalytic efficiency both in aqueous buffer and some organic solvents, the catalytic efficiency for phenol oxidation is increased by about 55% for rHRP1 in aqueous buffer, and it is also increased by about 70% for rHRP1 in 10% (v/v) acetonitrile. [Feng 2008]; the optimal buffer for the assay of purified HRP is 50 mM phosphate buffer (pH 7.5) [Lavery 2010]
Storage in Armoracia rusticana: -20°C, 50 mM phosphate buffer (pH 7.5) containing 20% (v/v) glycerol, at least 6 months, less than 5% loss of activity [Lavery 2010]; 0-2°C, 50 mM phosphate buffer (pH 7.5), 48-72 h, 40-45% loss of activity [Lavery 2010]
Organic solvents in Armoracia rusticana: guanidine-HCl (unfolding at 7.6 M) [Kamal 2008]; urea (resistant to unfolding by urea) [Kamal 2008]
Cloning in Armoracia rusticana: expression of Thr171Ser mutant enzyme in Escherichia coli [Howes 2005]; expressed in Pichia pastoris strain CBS7435 [Spadiut 2012]; expression in Pichia pastoris [Capone 2015, Krainer 2014]
Purification in Armoracia rusticana: ammonium sulfate precipitation, ion-exchange chromatography and gel filtration [Bhatti 2007]; m-aminophenylboronic acid agarose column chromatography [Bhatnagar 2008]; ultrasonication, ammonium sulfate salt precipitation, and phenyl Sepharose column chromatography [Lavery 2010]; hydrophobic charge induction chromatography with 4-mercapto-ethyl-pyridine and Superdex 75 gel filtration [Spadiut 2012]
Application in Armoracia rusticana: analysis (application of molecular absorption properties of horseradish peroxidase for self-indicating enzymatic interactions and analytical methods. This method can be applied for glucose determination where there is a low concentration (or an absence) of proteins) [Sanz 2005]; analysis (use of nanoporous TiO2 electrodes as a substrate for enzyme immobilization in order to enhance the electron transport across the semiconductor electrode-electrolyte interface. The immobilized HRP enzyme is stable and the overall electron transfer process is predominantly controlled by a diffusion process. The application for H2O2 biosensors is demonstrated by monitoring its reduction process using cyclic voltammetry) [Deva Kumar 2014]; synthesis (self-crosslinking of fibroin molecules and p-hydroxyphenylacetamide, as a model compound of tyrosine residues in fibroins, using the hydrogen peroxide-horseradish peroxidase system. Incubation leads to p-hydroxyphenylacetamide polymerization, and the molecular weight of fibroin proteins is also noticeably increased by treatment. The mechanical properties and thermal behavior for the modified fibroin membrane are improved. The obtained membrane exhibits good biocompatibility) [Zhou 2017]; synthesis (protein engineering to obtain an active and stable HRP variant with reduced surface glycosylation during production in Pichia pastoris. Mutant N13D/N57S/N255D/N268D produced in the Pichia pastoris benchmark strain shows considerable catalytic activity and thermal stability and is less glycosylated) [Capone 2015]; synthesis (preparation of starch-g-poly(butyl acrylate) copolymers using horseradish peroxidase, in the presence of hydrogen peroxide and acetylacetone. Poly(butyl acrylate) is successfully grafted onto starch by HRP-mediated graft copolymerization, improving the thermal stability of starch) [Wang 2017]; synthesis (expression of 19 individual HRP isoenzymes recombinantly in the yeast Pichia pastoris and optimization of a 2-step purification strategy) [Krainer 2014]
Names used in Armoracia rusticana: HP (acidic isoform, type A) [Karasyova 2003]; HRPC (isoenzyme C) [Gilabert 2004]; HRP [Kamal 2003, Ding 2008, Hong 2008, Bhatti 2007, Lee 2007, Krieg 2008, Kamidate 2009, Nagaraja 2009a, Feng 2008, Glettenberg 2009, Roth 2008, Matsuo 2009, Guo 2008, Biswas 2008, Violante-Mota 2010, Chen 2008, Petacci 2010, Lavery 2010, Guo 2010, Gumiero 2010, Zakharova 2011, Hynninen 2010, Spadiut 2012, Deva Kumar 2014]; horseradish peroxidase [Ding 2008, Hong 2008, Bhatti 2007, Bhatnagar 2008, Lee 2007, Krieg 2008, Nagaraja 2009a, Nagaraja 2009b, Roth 2008, Matsuo 2009, Guo 2008, Biswas 2008, Chen 2008, Koelsch 2010, Guo 2010, Gumiero 2010, Zakharova 2011, Hynninen 2010, Spadiut 2012]; HRP-C (isoenzyme C of horseradish peroxidase) [Kamal 2008]; peroxidase [Munoz-Munoz 2007]; POD [Munoz-Munoz 2007]; HRPO [Bhatnagar 2008]; horseradish peroxidase type VI [Kamidate 2009]; horseradish peroxidase C [Feng 2008]; rHRP1 (apo-horseradish peroxidase constituted with the artificial prostethic group heminD1) [Feng 2008]; rHRP2 (apo-horseradish peroxidase constituted with the artificial prostethic group heminD2) [Feng 2008]; horseradisch peroxidase [Glettenberg 2009]; donor:hydrogen peroxide oxidoreductase [Hynninen 2010]; HRPC (isozyme) [Hynninen 2010]; HRP A2 [Kim 2015]; HRP C1A [Capone 2015]; HRP_A2A [Krainer 2014]; HRP_C1A [Krainer 2014]; HRP_E5 [Krainer 2014]

Protein in Homo sapiens: thioredoxin peroxidase [Jin 1997]; studied in [Shindler 1976, Ciaccio 2006, Kapralov 2009, Sliskovic 2009, Kiss 2010, Soubhye 2010]; PXDNL (A1KZ92), PXDN (Q92626) [Cheng 2008]
Natural substrates and products in Homo sapiens: under conditions of severe inflammation and oxidative stress, peroxidase activity of hemoglobin-haptoglobin covalent aggregates may cause macrophage dysfunction and microvascular vasoconstriction [Kapralov 2009]
Substrates and products in Homo sapiens: 2,2'-azino-bis(3-ethylbenzthiazole-6-sulfonic acid) + H2O2 -> ? [Shindler 1976]; 4-aminophenazone + H2O2 <=> ? [Shindler 1976]; guaiacol + H2O2 -> tetraguaiacol + H2O [Shindler 1976]; o-dianisidine + H2O2 -> ? [Shindler 1976]; pyrogallol + H2O2 -> purpurogallin + H2O [Shindler 1976, Ciaccio 2006]; Br- + H2O2 -> ? [Ciaccio 2006]; Cl- + H2O2 -> ? [Ciaccio 2006]; SCN- + H2O2 -> OSCN- + H2O [Ciaccio 2006]; 3,3',5,5'-tetramethylbenzidine + H2O2 -> ? [Cheng 2008]; luminol + H2O2 -> ? [Cheng 2008]; Amplex Red + H2O2 -> ? [Kapralov 2009]; L-ascorbate + H2O2 -> dehydroascorbate + H2O [Kapralov 2009]; West Pico + H2O2 -> ? [Kapralov 2009]; Cl- + H2O2 -> HOCl + H2O [Sliskovic 2009]; Cl- + H2O2 -> HClO + H2O [Kiss 2010]; taurine + Cl- + H2O2 -> taurine chloramine + HOCl + H2O [Soubhye 2010]
Cofactors in Homo sapiens: heme [Cheng 2008, Soubhye 2010]; heme (isozyme VPO1 has a heme content of 1.64 nmol/mg protein) [Cheng 2008]
Inhibitors (-) in Homo sapiens: 1,10-phenanthroline (69% inhibition at 5 mM) [Shindler 1976]; 2,2'-bipyridyl (25% inhibition at 5 mM) [Shindler 1976]; diethyldithiocarbamate (87% inhibition at 1 mM) [Shindler 1976]; ethylene diamine tetraacetic acid (17% inhibition at 10 mM) [Shindler 1976]; hydroxylamine (84% inhibition at 1 mM) [Shindler 1976]; N-ethylmaleimide (18% inhibition at 5 mM) [Shindler 1976]; NaCN (0.5 mM, 93% inhibition) [Shindler 1976]; NaN3 (99% inhibition at 20 mM) [Shindler 1976]; Haptoglobin (mixed type of inhibition, haptoglobin binds with hemoglobin and weakens hemoglobin peroxidase activity) [Kapralov 2009]; 1-methyl-L-tryptophan [Sliskovic 2009]; 5-fluoro-L-tryptophan [Sliskovic 2009]; L-tryptophan [Sliskovic 2009]; L-tryptophan benzyl ester [Sliskovic 2009]; Nalpha-methoxycarbonyl-L-tryptophan methyl ester [Sliskovic 2009]; Nalpha-methyl-L-tryptophan [Sliskovic 2009]; 1-(5-fluoro-1H-indol-3-yl)methanamine [Soubhye 2010]; 2-(5-fluoro-1H-indol-3-yl)-N,N-dimethylethanamine [Soubhye 2010]; 2-(5-fluoro-1H-indol-3-yl)-N-methylethanamine [Soubhye 2010]; 3-(5-fluoro-1H-indol-3-yl)-N,N-dimethylpropan-1-amine [Soubhye 2010]; 3-(5-fluoro-1H-indol-3-yl)-N-methylpropan-1-amine [Soubhye 2010]; 3-(5-fluoro-1H-indol-3-yl)-N-propylpropan-1-amine [Soubhye 2010]; 3-(5-fluoro-1H-indol-3-yl)propan-1-amine [Soubhye 2010]; 4-(5-fluoro-1H-indol-3-yl)butan-1-amine [Soubhye 2010]; 5-(5-fluoro-1H-indol-3-yl)pentan-1-amine [Soubhye 2010]; 5-chlorotryptamine [Soubhye 2010]; 5-fluoro-3-[(4-methylpiperazin-1-yl)methyl]-1H-indole [Soubhye 2010]; 5-fluoro-3-[2-(4-methylpiperazin-1-yl)ethyl]-1H-indole [Soubhye 2010]; 5-fluoro-3-[2-(pyrrolidin-1-yl)ethyl]-1H-indole [Soubhye 2010]; 5-fluoro-3-[3-(4-methylpiperazin-1-yl)propyl]-1H-indole [Soubhye 2010]; 5-fluoro-3-[3-(pyrrolidin-1-yl)propyl]-1H-indol [Soubhye 2010]; 5-fluoro-3-[3-(pyrrolidin-1-yl)propyl]-1H-indole [Soubhye 2010]; 5-fluorotryptamine [Soubhye 2010]; 6-(5-fluoro-1H-indol-3-yl)hexan-1-amine [Soubhye 2010]; Flufenamic acid [Soubhye 2010]; N,N-diethyl-2-(5-fluoro-1H-indol-3-yl)ethanamine [Soubhye 2010]; N,N-diethyl-3-(5-fluoro-1H-indol-3-yl)propan-1-amine [Soubhye 2010]; N-ethyl-2-(5-fluoro-1H-indol-3-yl)ethanamine [Soubhye 2010]; N-ethyl-3-(5-fluoro-1H-indol-3-yl)propan-1-amine [Soubhye 2010]; N-ethyl-N-[(5-fluoro-1H-indol-3-yl)methyl]ethanamine [Soubhye 2010]; N-[2-(5-fluoro-1H-indol-3-yl)ethyl]butan-1-amine [Soubhye 2010]; N-[2-(5-fluoro-1H-indol-3-yl)ethyl]propan-1-amine [Soubhye 2010]; N-[3-(5-fluoro-1H-indol-3-yl)propyl]butan-1-amine [Soubhye 2010]
Inhibitors (-) in Homo sapiens: tryptamine [Soubhye 2010]
IC50 in Homo sapiens: 0.000175 mM for L-tryptophan benzyl ester (at 25°C in 0.2 M sodium phosphate buffer, pH 7.0) [Sliskovic 2009]; 0.00035 mM for Nalpha-methoxycarbonyl-L-tryptophan methyl ester (at 25°C in 0.2 M sodium phosphate buffer, pH 7.0) [Sliskovic 2009]; 0.00175 mM for 1-methyl-L-tryptophan (at 25°C in 0.2 M sodium phosphate buffer, pH 7.0) [Sliskovic 2009]; 0.00225 mM for L-tryptophan (at 25°C in 0.2 M sodium phosphate buffer, pH 7.0) [Sliskovic 2009]; 0.00325 mM for 5-fluoro-L-tryptophan (at 25°C in 0.2 M sodium phosphate buffer, pH 7.0) [Sliskovic 2009]; 0.0052 mM for Nalpha-methyl-L-tryptophan (at 25°C in 0.2 M sodium phosphate buffer, pH 7.0) [Sliskovic 2009]; 0.000008 mM for 5-(5-fluoro-1H-indol-3-yl)pentan-1-amine (in phosphate buffer pH 7.4, at 37°C) [Soubhye 2010]; 0.000015 mM for 4-(5-fluoro-1H-indol-3-yl)butan-1-amine (in phosphate buffer pH 7.4, at 37°C) [Soubhye 2010]; 0.00004 mM for 5-fluoro-3-[2-(pyrrolidin-1-yl)ethyl]-1H-indole (in phosphate buffer pH 7.4, at 37°C) [Soubhye 2010]; 0.00005 mM for 3-(5-fluoro-1H-indol-3-yl)propan-1-amine (in phosphate buffer pH 7.4, at 37°C) [Soubhye 2010]; 0.00009 mM for 2-(5-fluoro-1H-indol-3-yl)-N,N-dimethylethanamine (in phosphate buffer pH 7.4, at 37°C) [Soubhye 2010]; 0.00013 mM for 3-(5-fluoro-1H-indol-3-yl)-N,N-dimethylpropan-1-amine (in phosphate buffer pH 7.4, at 37°C) [Soubhye 2010]; 0.00016 mM for N,N-diethyl-2-(5-fluoro-1H-indol-3-yl)ethanamine (in phosphate buffer pH 7.4, at 37°C) [Soubhye 2010]; 0.00017 mM for 3-(5-fluoro-1H-indol-3-yl)-N-propylpropan-1-amine (in phosphate buffer pH 7.4, at 37°C) [Soubhye 2010]; 0.0002 mM for 5-fluorotryptamine (in phosphate buffer pH 7.4, at 37°C) [Soubhye 2010]; 0.0002 mM for N-ethyl-N-[(5-fluoro-1H-indol-3-yl)methyl]ethanamine (in phosphate buffer pH 7.4, at 37°C) [Soubhye 2010]; 0.0002 mM for 2-(5-fluoro-1H-indol-3-yl)-N-methylethanamine (in phosphate buffer pH 7.4, at 37°C) [Soubhye 2010]; 0.0002 mM for 5-fluoro-3-[2-(4-methylpiperazin-1-yl)ethyl]-1H-indole (in phosphate buffer pH 7.4, at 37°C) [Soubhye 2010]; 0.0002 mM for 3-(5-fluoro-1H-indol-3-yl)-N-methylpropan-1-amine (in phosphate buffer pH 7.4, at 37°C) [Soubhye 2010]; 0.00026 mM for 6-(5-fluoro-1H-indol-3-yl)hexan-1-amine (in phosphate buffer pH 7.4, at 37°C) [Soubhye 2010]; 0.0003 mM for N-ethyl-2-(5-fluoro-1H-indol-3-yl)ethanamine (in phosphate buffer pH 7.4, at 37°C) [Soubhye 2010]; 0.0003 mM for N-ethyl-3-(5-fluoro-1H-indol-3-yl)propan-1-amine (in phosphate buffer pH 7.4, at 37°C) [Soubhye 2010]
IC50 in Homo sapiens: 0.00032 mM for 5-fluoro-3-[3-(pyrrolidin-1-yl)propyl]-1H-indol (in phosphate buffer pH 7.4, at 37°C) [Soubhye 2010]; 0.00035 mM for N,N-diethyl-3-(5-fluoro-1H-indol-3-yl)propan-1-amine (in phosphate buffer pH 7.4, at 37°C) [Soubhye 2010]; 0.00035 mM for 5-fluoro-3-[3-(4-methylpiperazin-1-yl)propyl]-1H-indole (in phosphate buffer pH 7.4, at 37°C) [Soubhye 2010]; 0.0008 mM for N-[2-(5-fluoro-1H-indol-3-yl)ethyl]propan-1-amine (in phosphate buffer pH 7.4, at 37°C) [Soubhye 2010]; 0.0009 mM for 1-(5-fluoro-1H-indol-3-yl)methanamine (in phosphate buffer pH 7.4, at 37°C) [Soubhye 2010]; 0.001 mM for 5-fluoro-3-[(4-methylpiperazin-1-yl)methyl]-1H-indole (in phosphate buffer pH 7.4, at 37°C) [Soubhye 2010]; 0.00103 mM for N-[2-(5-fluoro-1H-indol-3-yl)ethyl]butan-1-amine (in phosphate buffer pH 7.4, at 37°C) [Soubhye 2010]; 0.0015 mM for N-[3-(5-fluoro-1H-indol-3-yl)propyl]butan-1-amine (in phosphate buffer pH 7.4, at 37°C) [Soubhye 2010]
KM in Homo sapiens: 0.21 mM for 2,2'-azino-bis(3-ethylbenzthiazole-6-sulfonic acid) [Shindler 1976]; 0.48 mM for o-Dianisidine [Shindler 1976]; 10.5 mM for guaiacol [Shindler 1976]; 23.8 mM for pyrogallol [Shindler 1976]; 83.33 mM for 4-aminophenazone [Shindler 1976]; 0.076 mM for SCN- (20°C, pH 6.5) [Ciaccio 2006]; 1.3 mM for Br- (20°C, pH 6.5) [Ciaccio 2006]; 1.5 mM for H2O2 (isozyme VPO1) [Cheng 2008]
kcat in Homo sapiens: 0.46 s-1 for Br- (20°C, pH 6.5) [Ciaccio 2006]; 13.6 s-1 for SCN- (20°C, pH 6.5) [Ciaccio 2006]; 1.5 s-1 for 3,3',5,5'-tetramethylbenzidine (isozyme VPO1) [Cheng 2008]
Specific activity in Homo sapiens: 2.05 µmol/min/mg (with 2,2'-azino-bis(3-ethylbenzthiazole-6-sulfonic acid)) [Shindler 1976]
Expression in Homo sapiens: down-regulated (0.005-0.05 mg/ml Oenothera paradoxa extract, penta-O-galloyl-beta-D-glucose, indomethacin, catechin and gallic acid significantly inhibit myeloperoxidase release) [Kiss 2010]
Localisation in Homo sapiens: cytoplasm (thioreoxin peroxidase) [Jin 1997]
Source tissue in Homo sapiens: heart (thioreoxin peroxidase) [Jin 1997]; liver (thioreoxin peroxidase) [Jin 1997]; pancreas (thioreoxin peroxidase) [Jin 1997]; spleen (thioreoxin peroxidase) [Jin 1997]; thymus (thioreoxin peroxidase) [Jin 1997]; cervical mucus [Shindler 1976]; blood vessel wall [Cheng 2008]; colon [Cheng 2008]; heart [Cheng 2008]; heart (VPO2 is highly expressed in heart) [Cheng 2008]; liver [Cheng 2008]; lung [Cheng 2008]; pancreas [Cheng 2008]; placenta [Cheng 2008]; small intestine [Cheng 2008]; leukocyte [Sliskovic 2009]; neutrophil [Kiss 2010]
Post-translational modification in Homo sapiens: glycoprotein (production of rhEPO by Pichia pastoris as a glycosylated dimer) [Ciaccio 2006]; proteolytic modification (production of rhEPO by Pichia pastoris as a glycosylated dimer precursor of approximately 80 kDa. Proteolytic processing, similar to that in the native host, to generate two chains of approximately 50 kDa and 20 kDa) [Ciaccio 2006]
Molecular weight in Homo sapiens: 31000 Da (recombinant thioredoxin peroxidase, SDS-PAGE) [Jin 1997]; 165000 Da (SDS-PAGE) [Cheng 2008]
pH optimum in Homo sapiens: 4.5 (oxidation of 2,2'-azino-bis(3-ethylbenzthiazole-6-sulfonic acid)) [Shindler 1976]
Cloning in Homo sapiens: expressed in Escherichia coli [Jin 1997]; expression in Pichia pastoris [Ciaccio 2006]; VPO1 is expressed in HEK-293H cells [Cheng 2008]
Purification in Homo sapiens: recombinant enzyme [Ciaccio 2006]; DEAE Sepharose column chromatography [Cheng 2008]
Names used in Homo sapiens: rhEPO (recombinant human eosinophil peroxidase) [Ciaccio 2006]; vascular peroxidase 1 [Cheng 2008]; VPO1 (isozyme) [Cheng 2008]; VPO2 (isozyme) [Cheng 2008]; Hb peroxidase [Kapralov 2009]; hemoglobin peroxidase (as a hemoprotein, hemoglobin can, in the presence of H2O2, act as a peroxidase) [Kapralov 2009]; MPO [Sliskovic 2009, Soubhye 2010]; myeloperoxidase [Sliskovic 2009, Kiss 2010, Soubhye 2010]

References:
[Jin 1997] Jin, D.Y.; Chae, H.Z.; Rhee, S.G.; Jeang, K.T. Regulatory role for a novel human thioredoxin peroxidase in NF-.kappa.B activation (1997), J. Biol. Chem., 272, 30952-30961.
[Shindler 1976] Shindler, J.S.; Childs, R.E.; Bardsley, W.G. Peroxidase from human cervical mucus. The isolation and characterisation (1976), Eur. J. Biochem., 65, 325-331.
[Karasyova 2003] Karasyova, E.I.; Naumchik, I.V.; Metelitza, D.I. Activation of peroxidase-catalyzed oxidation of aromatic amines with 2-aminothiazole and melamine (2003), Biochemistry, 68, 54-62.
[Gilabert 2004] Gilabert, M.A.; Fenoll, L.G.; Garcia-Molina, F.; Tudela, J.; Garcia-Canovas, F.; Rodriguez-Lopez, J.N. Kinetic characterization of phenol and aniline derivates as substrates of peroxidase (2004), Biol. Chem., 385, 795-800.
[Kamal 2003] Kamal, J.K.; Behere, D.V. Activity, stability and conformational flexibility of seed coat soybean peroxidase (2003), J. Inorg. Biochem., 94, 236-242.
[Ciaccio 2006] Ciaccio, C.; Gambacurta, A.; De Sanctis, G.; Spagnolo, D.; Sakarikou, C.; Petrella, G.; Coletta, M. rhEPO (recombinant human eosinophil peroxidase): expression in Pichia pastoris and biochemical characterization (2006), Biochem. J., 395, 295-301.
[Howes 2005] Howes, B.D.; Brissett, N.C.; Doyle, W.A.; Smith, A.T.; Smulevich, G. Spectroscopic and kinetic properties of the horseradish peroxidase mutant T171S. Evidence for selective effects on the reduced state of the enzyme (2005), FEBS J., 272, 5514-5521.
[Sanz 2005] Sanz, V.; de Marcos, S.; Castillo, J.R.; Galban, J. Application of molecular absorption properties of horseradish peroxidase for self-indicating enzymatic interactions and analytical methods (2005), J. Am. Chem. Soc., 127, 1038-1048.
[Ding 2008] Ding, C.; Zhang, M.; Zhao, F.; Zhang, S. Disposable biosensor and biocatalysis of horseradish peroxidase based on sodium alginate film and room temperature ionic liquid (2008), Anal. Biochem., 378, 32-37.
[Kamal 2008] Kamal, J.K.; Behere, D.V. Kinetic stabilities of soybean and horseradish peroxidases (2008), Biochem. Eng. J., 38, 110-114.
[Munoz-Munoz 2007] Munoz-Munoz, J.L.; Garcia-Molina, F.; Varon, R.; Rodriguez-Lopez, J.N.; Garcia-Canovas, F.; Tudela, J. Kinetic characterization of the oxidation of esculetin by polyphenol oxidase and peroxidase (2007), Biosci. Biotechnol. Biochem., 71, 390-396.
[Hong 2008] Hong, E.S.; Kwon, O.Y.; Ryu, K. Strong substrate-stabilizing effect of a water-miscible ionic liquid [BMIM][BF(4)] in the catalysis of horseradish peroxidase (2008), Biotechnol. Lett., 30, 529-533.
[Bhatti 2007] Bhatti, H.N.; Akbar, M.N.; Zia, M.A. Kinetics of irreversible thermal denaturation of horseradish peroxidase (2007), J. Chem. Soc. Pak., 29, 99-102.
[Bhatnagar 2008] Bhatnagar, P.K.; Das, D.; Suresh, M.R. Sequential affinity purification of peroxidase tagged bispecific anti-SARS-CoV antibodies on phenylboronic acid agarose (2008), J. Chromatogr. B, 863, 235-241.
[Lee 2007] Lee, Y.M.; Kwon, O.Y.; Yoo, I.K.; Ryu, K.G. Effect of ionic liquid on the kinetics of peroxidase catalysis (2007), J. Microbiol. Biotechnol., 17, 600-603.
[Krieg 2008] Krieg, R.; Eitner, A.; Guenther, W.; Schuerer, C.; Lindenau, J.; Halbhuber, K.J. N,N-dialkylaminostyryl dyes: specific and highly fluorescent substrates of peroxidase and their application in histochemistry (2008), J. Mol. Histol., 39, 169-191.
[Kamidate 2009] Kamidate, T.; Maruya, M.; Tani, H.; Ishida, A. Application of 4-iodophenol-enhanced luminol chemiluminescence to direct detection of horseradish peroxidase encapsulated in liposomes (2009), Anal. Sci., 25, 1163-1166.
[Nagaraja 2009a] Nagaraja, P.; Shivakumar, A.; Kumar Shrestha, A. Development and evaluation of kinetic spectrophotometric assays for horseradish peroxidase by catalytic coupling of paraphenylenediamine and mequinol (2009), Anal. Sci., 25, 1243-1248.
[Feng 2008] Feng, J.Y.; Liu, J.Z.; Ji, L.N. Thermostability, solvent tolerance, catalytic activity and conformation of cofactor modified horseradish peroxidase (2008), Biochimie, 90, 1337-1346.
[Glettenberg 2009] Glettenberg, M.; Niemeyer, C.M. Tuning of peroxidase activity by covalently tethered DNA oligonucleotides (2009), Bioconjug. Chem., 20, 969-975.
[Cheng 2008] Cheng, G.; Salerno, J.C.; Cao, Z.; Pagano, P.J.; Lambeth, J.D. Identification and characterization of VPO1, a new animal heme-containing peroxidase (2008), Free Radic. Biol. Med., 45, 1682-1694.
[Nagaraja 2009b] Nagaraja, P.; Shivakumar, A.; Shrestha, A.K. Peroxidase-catalyzed oxidative coupling of paraphenylenediamine with 3-dimethylaminobenzoic acid: application in crude plant extracts (2009), J. Agric. Food Chem., 57, 5173-5177.
[Roth 2008] Roth, J.P.; Cramer, C.J. Direct examination of H2O2 activation by a heme peroxidase (2008), J. Am. Chem. Soc., 130, 7802-7803.
[Matsuo 2009] Matsuo, T.; Hayashi, A.; Abe, M.; Matsuda, T.; Hisaeda, Y.; Hayashi, T. Meso-unsubstituted iron corrole in hemoproteins: Remarkable differences in effects on peroxidase activities between myoglobin and horseradish peroxidase (2009), J. Am. Chem. Soc., 131, 15124-15125.
[Kapralov 2009] Kapralov, A.; Vlasova, I.I.; Feng, W.; Maeda, A.; Walson, K.; Tyurin, V.A.; Huang, Z.; Aneja, R.K.; Carcillo, J.; Bayir, H.; Kagan, V.E. Peroxidase activity of hemoglobin-haptoglobin complexes: Covalent aggregation and oxidative stress in plasma and macrophages (2009), J. Biol. Chem., 284, 30395-30407.
[Guo 2008] Guo, S.; Cao, R.; Lu, A.; Zhou, Q.; Lu, T.; Ding, X.; Li, C.; Huang, X. One of the possible mechanisms for the inhibition effect of Tb(III) on peroxidase activity in horseradish (Armoracia rusticana) treated with Tb(III) (2008), J. Biol. Inorg. Chem., 13, 587-597.
[Biswas 2008] Biswas, R.; Das, A.R.; Pradhan, T.; Touraud, D.; Kunz, W.; Mahiuddin, S. Spectroscopic studies of catanionic reverse microemulsion: correlation with the superactivity of horseradish peroxidase enzyme in a restricted environment (2008), J. Phys. Chem. B, 112, 6620-6628.
[Violante-Mota 2010] Violante-Mota, F.; Tellechea, E.; Moran, J.F.; Sarath, G.; Arredondo-Peter, R. Analysis of peroxidase activity of rice (Oryza sativa) recombinant hemoglobin 1: Implications for in vivo function of hexacoordinate non-symbiotic hemoglobins in plants (2010), Phytochemistry, 71, 21-26.
[Chen 2008] Chen, X.; Li, C.; Liu, Y.; Du, Z.; Xu, S.; Li, L.; Zhang, M.; Wang, T. Electrocatalytic activity of horseradish peroxidase/chitosan/carbon microsphere microbiocomposites to hydrogen peroxide (2008), Talanta, 77, 37-41.
[Koelsch 2010] Koelsch, M.; Mallak, R.; Graham, G.G.; Kajer, T.; Milligan, M.K.; Nguyen, L.Q.; Newsham, D.W.; Keh, J.S.; Kettle, A.J.; Scott, K.F.; Ziegler, J.B.; Pattison, D.I.; Fu, S.; Hawkins, C.L.; Rees, M.D.; Davies, M.J. Acetaminophen (paracetamol) inhibits myeloperoxidase-catalyzed oxidant production and biological damage at therapeutically achievable concentrations (2010), Biochem. Pharmacol., 79, 1156-1164.
[Petacci 2010] Petacci, F.; Freitas, S.S.; Brunetti, I.L.; Khalil, N.M. Inhibition of peroxidase activity and scavenging of reactive oxygen species by astilbin isolated from Dimorphandra mollis (Fabaceae, Caesalpinioideae) (2010), Biol. Res., 43, 63-74.
[Sliskovic 2009] Sliskovic, I.; Abdulhamid, I.; Sharma, M.; Abu-Soud, H.M. Analysis of the mechanism by which tryptophan analogs inhibit human myeloperoxidase (2009), Free Radic. Biol. Med., 47, 1005-1013.
[Lavery 2010] Lavery, C.B.; Macinnis, M.C.; Macdonald, M.J.; Williams, J.B.; Spencer, C.A.; Burke, A.A.; Irwin, D.J.; D'Cunha, G.B. Purification of peroxidase from horseradish (Armoracia rusticana) roots (2010), J. Agric. Food Chem., 58, 8471-8476.
[Kiss 2010] Kiss, A.K.; Filipek, A.; Czerwinska, M.; Naruszewicz, M. Oenothera paradoxa defatted seeds extract and its bioactive component penta-O-galloyl-beta-D-glucose decreased production of reactive oxygen species and inhibited release of leukotriene B4, interleukin-8, elastase, and myeloperoxidase in human neutrophils (2010), J. Agric. Food Chem., 58, 9960-9966.
[Soubhye 2010] Soubhye, J.; Prevost, M.; Van Antwerpen, P.; Zouaoui Boudjeltia, K.; Rousseau, A.; Furtmueller, P.G.; Obinger, C.; Vanhaeverbeek, M.; Ducobu, J.; Neve, J.; Gelbcke, M.; Dufrasne, F.O. Structure-Bbased design, synthesis, and pharmacological evaluation of 3-(aminoalkyl)-5-fluoroindoles as myeloperoxidase inhibitors (2010), J. Med. Chem., 53, 8747-8759.
[Guo 2010] Guo, S.; Wang, L.; Lu, A.; Lu, T.; Ding, X.; Huang, X. Inhibition mechanism of lanthanum ion on the activity of horseradish peroxidase in vitro (2010), Spectrochim. Acta A. Mol. Biomol. Spectrosc., 75, 936-940.
[Gumiero 2010] Gumiero, A.; Murphy, E.J.; Metcalfe, C.L.; Moody, P.C.; Raven, E.L. An analysis of substrate binding interactions in the heme peroxidase enzymes: a structural perspective (2010), Arch. Biochem. Biophys., 500, 13-20.
[Zakharova 2011] Zakharova, G.S.; Uporov, I.V.; Tishkov, V.I. Horseradish peroxidase: modulation of properties by chemical modification of protein and heme (2011), Biochemistry, 76, 1391-1401.
[Hynninen 2010] Hynninen, P.H.; Kaartinen, V.; Kolehmainen, E. Horseradish peroxidase-catalyzed oxidation of chlorophyll a with hydrogen peroxide: characterization of the products and mechanism of the reaction (2010), Biochim. Biophys. Acta, 1797, 531-542.
[Spadiut 2012] Spadiut, O.; Rossetti, L.; Dietzsch, C.; Herwig, C. Purification of a recombinant plant peroxidase produced in Pichia pastoris by a simple 2-step strategy (2012), Protein Expr. Purif., 86, 89-97.
[Deva Kumar 2014] Deva Kumar, E.T.; Ganesh, V. Immobilization of horseradish peroxidase enzyme on nanoporous titanium dioxide electrodes and its structural and electrochemical characterizations (2014), Appl. Biochem. Biotechnol., 174, 1043-1058 .
[Zhou 2017] Zhou, B.; Wang, P.; Cui, L.; Yu, Y.; Deng, C.; Wang, Q.; Fan, X. Self-crosslinking of silk fibroin using H2O2-horseradish peroxidase system and the characteristics of the resulting fibroin membranes (2017), Appl. Biochem. Biotechnol., 182, 1548-1563 .
[Kim 2015] Kim, S.J.; Joo, J.C.; Song, B.K.; Yoo, Y.J.; Kim, Y.H. Engineering a horseradish peroxidase C stable to radical attacks by mutating multiple radical coupling sites (2015), Biotechnol. Bioeng., 112, 668-676 .
[Capone 2015] Capone, S.; Corajevic, L.; Bonifert, G.; Murth, P.; Maresch, D.; Altmann, F.; Herwig, C.; Spadiut, O. Combining protein and strain engineering for the production of glyco-engineered horseradish peroxidase C1A in Pichia pastoris (2015), Int. J. Mol. Sci., 16, 23127-23142 .
[Kong 2017] Kong, M.; Zhang, Y.; Li, Q.; Dong, R.; Gao, H. Kinetics of horseradish peroxidase-catalyzed nitration of phenol in a biphasic system (2017), J. Microbiol. Biotechnol., 27, 297-305 .
[Zhao 2015] Zhao, J.; Lu, C.; Franzen, S. Distinct enzyme-substrate interactions revealed by two dimensional kinetic comparison between dehaloperoxidase-hemoglobin and horseradish peroxidase (2015), J. Phys. Chem. B, 119, 12828-12837 .
[Wang 2017] Wang, S.; Xu, J.; Wang, Q.; Fan, X.; Yu, Y.; Wang, P.; Zhang, Y.; Yuan, J.; Cavaco-Paulo, A. Preparation and rheological properties of starch-g-poly(butyl acrylate) catalyzed by horseradish peroxidase (2017), Process Biochem., 59, 104-110 .
[Krainer 2014] Krainer, F.; Pletzenauer, R.; Rossetti, L.; Herwig, C.; Glieder, A.; Spadiut, O. Purification and basic biochemical characterization of 19 recombinant plant peroxidase isoenzymes produced in Pichia pastoris (2014), Protein Expr. Purif., 95, 104-112 .